Pathway: methylglyoxal degradation
Organism: Escherichia coli O45:K1 (strain S88 / ExPEC)

Class: Secondary metabolite metabolism

Sub-pathway: (R)-lactate from methylglyoxal
Step 2 of 2: Hydroxyacylglutathione hydrolase, gene gloB (ECS88_0227), UniProt B7MBI8, EC 3.1.2.6
  an S-(2-hydroxyacyl)glutathione + H2O = a 2-hydroxy carboxylate + glutathione + H(+) [RHEA:21864]
  Cofactors: Zn(2+)
  Evidence for the pathway: by sequence model
